Curated chemical-gene interactions, Comparative Toxicogenomics Database
Organism: Homo sapiens

The compound binds to protein:
- NR3C1 (PMID 19422381)

The compound results in increased activity of protein:
- TAT (PMID 19422381)

Interactions in context:
- the compound inhibits the reaction [endotoxin, Escherichia coli results in increased secretion of IL12B protein] (PMID 19422381)

Compound: methylprednisolone aceponate (MeSH C078007)
